Regulon: KdgR regulon
Species: Erwinia carotovora subsp. atroseptica SCRI1043
Database: RegPrecise 3
Biological process: Pectin and polygalacturonate utlization
Effector: 2-keto-3-deoxygluconate
Regulator family: IclR
Regulator locus tag: ECA2425
Regulog: KdgR - Enterobacteriales
Regulator type: Transcription factor
Regulation mode: repressor (activator)
Size: 42 genes in 31 operons
Method: comparative genomics reconstruction; positions are relative to the first gene's start codon

Regulated operons:
- paeY-pemA. Site: TATTAAAATAACATTTCACTT at -213 (score 5.1). Genes: paeY (ECA3252): pectin acetylesterase; pemA (ECA3253): Putative pectinesterase (EC 3.1.1.11).
- ppsA. Site: TATTAAAACGCCATTTCATTA at -227 (score 5.6). Genes: ppsA (ECA1853): Phosphoenolpyruvate synthase (EC 2.7.9.2).
- ppsR. Site: TAATGAAATGGCGTTTTAATA at -94 (score 5.6). Genes: ppsR (ECA1852): PEP synthetase regulatory protein.
- yeeO. Site: AATAGAAACGTCATTTTAAAA at -140 (score 5.1). Genes: yeeO (ECA2762): predicted multidrug efflux system, MATE family.
- togT. Sites: TAAAGAAATGATAGTTCAATC at -60 (score 4.5); AACTGAAATATTGTTTCATAT at -38 (score 5.5). Genes: togT (ECA0817): Oligogalacturonide transporter.
- ygjV. Site: AAATAAAACGGCGTTTCATTT at -70 (score 6.2). Genes: ygjV (ECA0648): putative transport protein.
- ogl. Site: AAATGAAACATTGTTTCTATA at -180 (score 5.8). Genes: ogl (ECA2426): Oligogalacturonate lyase (EC 4.2.2.6).
- pelW-togM-togN-togA-togB. Sites: AATCAAAACAACGTTCCGACT at -139 (score 4.5); AATCAAAACAGTGTTTCTATT at -61 (score 5.3). Genes: pelW (ECA2402): Exopolygalacturonate lyase (EC 4.2.2.9); togM (ECA2403): oligogalacturonide ABC transporter, inner membrane permease; togN (ECA2404): oligogalacturonide ABC transporter, inner membrane permease; togA (ECA2405): oligogalacturonide ABC transporter, ATP-binding component; togB (ECA2406): oligogalacturonide ABC transporter, solute-binding periplasmic protein.
- kduI-kduD. Site: AAATAAAACATTATTTCATTT at -209 (score 6.1). Genes: kduI (ECA2400): 4-deoxy-L-threo-5-hexosulose-uronate ketol-isomerase (EC 5.3.1.17); kduD (ECA2401): 2-deoxy-D-gluconate 3-dehydrogenase (EC 1.1.1.125).
- rhiT-rhiN. Site: AGTTAAAATGCCTTTTTATAA at -167 (score 4.7). Genes: rhiT (ECA3560): Rhamnogalacturonide transporter; rhiN (ECA3559): Rhamnogalacturonyl hydrolase (EC 3.2.1.172).
- yjgK. Site: TTGTAAAACAGGGTTTCATTT at -41 (score 5.1). Genes: yjgK (ECA0383): cytoplasmic protein involved in polygalacturonate utilization.
- pehN. Site: TATTAAAACGATATTTCATTA at -37 (score 5.7). Genes: pehN (ECA1190): putative polygalacturonase.
- pelF-pehX. Site: TAATGAAACCATGTTTTACCA at -291 (score 4.9). Genes: pelF (ECA3112): Pectate lyase precursor (EC 4.2.2.2); pehX (ECA3111): Exo-poly-alpha-D-galacturonosidase precursor (EC 3.2.1.82).
- rhiA. Site: ATATAAAACAGCATTTCATAT at -239 (score 5.6). Genes: rhiA (ECA0357): predicted rhamnogalacturonide TRAP transporter, substrate-binding subunit.
- sotA. Site: TAATGAAACAAGATTTCTGTT at -88 (score 5). Genes: sotA (ECA2730): sugar efflux transporter.
- setC. Site: TAATGAAACAAGATTTCTGTT at -88 (score 5). Genes: setC (ECA2730): lactose/glucose efflux system.
- pykF. Site: ATACGGAACGTCGTTTCAATT at -259 (score 5.1). Genes: pykF (ECA1867): Pyruvate kinase (EC 2.7.1.40).
- spiX. Site: AATTGAAATACAGTTTTAAAA at -54 (score 5.1). Genes: spiX (ECA1742): predicted 5-keto-4-deoxyuronate isomerase.
- kdgK. Site: AAATAAAACATCGTTTCAAGA at -125 (score 5.4). Genes: kdgK (ECA4360): 2-dehydro-3-deoxygluconate kinase (EC 2.7.1.45).
- kdgF. Site: AAATGAAATAATGTTTTATTT at -174 (score 6.1). Genes: kdgF (ECA2399): Pectin degradation protein KdgF.
- sghX. Sites: AAATAAAACCTCGTTTCTTTT at -98 (score 5.6); TATCACAATAAGGTTCCATTT at -76 (score 4). Genes: sghX (ECA0732): putative exported protein.
- kdgM. Site: ATTTGAAACCCTATTTTACTT at -153 (score 4.8). Genes: kdgM (ECA2407): Oligogalacturonate-specific porin protein KdgM.
- pehA. Sites: TATGTAAATGGACTTTTATTA at -152 (score 3.9); TTCTATAAAAGTGTTTTATTT at -100 (score 4.3); AAAGGAAGCGTAATTCCTTTT at -65 (score 3.9). Genes: pehA (ECA1095): Polygalacturonase (EC 3.2.1.15).
- rexZ. Sites: TAATAAAACTATGTTTCATTT at -138 (score 5.9); AAATAAATTACCGTTGCGTTA at -66 (score 4.4). Genes: rexZ (ECA4123): transcriptional regulator of exoenzymes.
- ECA3902. Site: TATTGAAACGTGATTTCTATC at -172 (score 4.5). Genes: ECA3902: methyl-accepting chemotaxis protein.
- pelC-pelZ. Sites: AAACGAAATATAATTTTATTT at -289 (score 5.4); CAATAAACCTTGATTTCATTT at -102 (score 4.5); AAATGAAACGTTCTCTTCTGT at -2 (score 4.1). Genes: pelC (ECA4069): Pectate lyase B precursor (EC 4.2.2.2); pelZ (ECA4070): pectate lyase.
- pelC. Sites: AAATAGAAATCAGTTTCTATT at -231 (score 4.2); AGACAAACCTTAATTTCATTT at -99 (score 4.5); TGTTGAAACAGCCATTTTATT at -77 (score 4.1). Genes: pelC (ECA4067): Pectate lyase B precursor (EC 4.2.2.2).
- pelX. Sites: AAATGACACGGTGTTTCATAA at -130 (score 5.3); ATAAAAAACAGACTTTATTTT at -113 (score 4.2); AAAAGAAACAGCGTTTCATTT at -66 (score 6). Genes: pelX (ECA4510): Pectate disaccharide-lyase.
- tpfX. Site: TAATAAAACATCGTTTCATTT at -85 (score 6.1). Genes: tpfX (ECA0102): ThiJ/PfpI-family hypothetical protein.
- ECA2137-ECA2137-pelP. Site: AAATGAAACAATGCTTCCTTT at -349 (score 5.2). Genes: ECA2137: putative exported protein; ECA2137 (ECA2136): putative exported protein; pelP (ECA2135): Exopolygalacturonate lyase (EC 4.2.2.9).
- dhfX. Site: AAAAGAAACGATGTTTTATTT at -32 (score 5.9). Genes: dhfX (ECA3785): putative exported protein.
